Relations of Homo sapiens LHX9 in Comparative Toxicogenomics Database, through Pathway Commons
Pathway Commons computed the links between genes from records about chemicals. Many just mean that two genes share a chemical or a treatment in the cited papers.

LHX9 has its expression controlled by NOG [PMID 27188386].
LHX9 is affected by 2,3,7,8-tetrachlorodibenzodioxine [PMID 22298810, 24058054]; 4,4'-sulfonyldiphenol [PMID 30616060]; CGP 52608 [PMID 28238834]; N(alpha)-methyl-L-tryptophan [PMID 31054353]; N-methyl-4-phenylpyridinium [PMID 24810058]; acrylamide [PMID 32763439]; aflatoxin B1 [PMID 27153756, 30157460]; all-trans-retinoic acid [PMID 18230668, 33167477]; arsenite(3-) [PMID 23974009]; benzo[a]pyrene [PMID 27901495, 30157460]; bis(2-ethylhexyl) phthalate [PMID 28123099, 31163220]; butanal [PMID 26079696]; dorsomorphin [PMID 27188386]; pentanal [PMID 26079696]; phenylmercury acetate [PMID 26272509, 27188386]; rotenone [PMID 29955902]; silicon dioxide [PMID 25895662]; thimerosal [PMID 27188386]; valproic acid [PMID 27188386]; vanadyl sulfate [PMID 16330358]; vorinostat [PMID 27188386].
LHX9 is in a complex with RORA.